Biosynthesis of teleocidin B1 in Streptomyces blastmyceticus

Organism: Streptomyces blastmyceticus (NCBI taxon 68180)
Biosynthetic class: NRPS, Type I; terpene
Locus: AB937114.1, positions 3684-14329
Annotation: completeness unknown, quality questionable.

Compounds
- teleocidin B1: C28H41N3O2, 451.3199 Da; SMILES CC(C)[C@@H]1N(C)C2=CC3=C(C4=C2C(C[C@@H](CO)NC1=O)=CN4)[C@](C)(CC[C@@]3(C)C(C)C)C=C; database ids npatlas:NPA013971

Genes, in cluster order
- tleB (BAP27940.1): cytochrome P-450. predicted role: biosynthetic, additional; domains p450
- BAP27941.1: MbtH. predicted role: biosynthetic, additional
- tleA (BAP27942.1): nonribosomal peptide synthetase. predicted role: biosynthetic; domain order AMP-binding - nMT - PCP - Condensation_LCL - AMP-binding - PCP - TD
- tleC (BAP27943.1): tryptophan dimethylallyltransferase. predicted role: biosynthetic; domains indole_PTase

References: PMID 24992358